Possible Homo sapiens genes, matched automatically to the figure's text: MOS, FES, RTCA

Caption: Hydrothermal vent systems drive transition metal sulfide catalyzed CO2/NaHCO3 reduction coupled with serpentinization-derived H26. Thermal gradients regulate carbon flux partitioning into five sequestration pathways: acetyl-CoA, rTCA, 3HP-4HB, DC-4HB, and EMCP
Paper: Metallic molybdenum sulfide catalyses protometabolic carbon dioxide reaction networks under extreme conditions. Pengfei Chen, et al. Nat Commun. 2026;17(NA). PMC12982525, F6
Pathway figure: Proposed transition metal sulfide-catalyzed CO2RN in hydrothermal vent systems
